Reactions and enzymes of one metabolic pathway
1. S-adenosyl-L-methionine + (S)-reticuline = S-adenosyl-L-homocysteine + (S)-laudanine
   enzyme: (R,S)-reticuline 7-O-methyltransferase (EC 2.1.1.291)
   note: natural substrates
   ids: MetaCyc RXN-8700; BRENDA BR50637
2. S-Adenosyl-L-methionine + (S)-3'-hydroxy-coclaurine = S-Adenosyl-L-homocysteine + (S)-norreticuline
   enzyme: 3'-hydroxy-N-methyl-(S)-coclaurine 4'-O-methyltransferase (EC 2.1.1.116); 6-O-methylnorlaudanosoline 5'-O-methyltransferase (EC 2.1.1.121)
   note: natural substrates
   ids: KEGG R05212; MetaCyc 2.1.1.121-RXN; BRENDA BS6864
3. (S)-Norreticuline + S-Adenosyl-L-methionine <=> (S)-Norlaudanine + S-Adenosyl-L-homocysteine
   enzyme:  (EC 2.1.1)
   note: natural substrates
   ids: MetaCyc RXN-14869
4. (S)-Norlaudanine + S-Adenosyl-L-methionine <=> (S)-Tetrahydropapaverine + S-Adenosyl-L-homocysteine
   enzyme:  (EC 2.1.1); no enzyme assigned
   note: natural substrates
   ids: MetaCyc RXN-14870
5. S-adenosyl-L-methionine + (S)-laudanine = (S)-laudanosine + S-adenosyl-L-homocysteine + H+
   enzyme:  (EC 2.1.1)
   note: natural substrates
   ids: MetaCyc RXN-14834
6. (S)-tetrahydropapaverine + oxidized electron carrier = dihydropapaverine + reduced two electron carrier + H+
   enzyme: no enzyme assigned
   note: natural substrates, generic
   ids: MetaCyc RXN-14872
7. dihydropapaverine + oxidized electron carrier = papaverine + reduced two electron carrier
   enzyme: no enzyme assigned
   note: natural substrates, generic
   ids: MetaCyc RXN-14873
8. (S)-coclaurine + reduced [NADPH-hemoprotein reductase] + dioxygen = (S)-6-O-methylnorlaudanosoline + oxidized [NADPH-hemoprotein reductase] + H2O
   enzyme:  (EC 1.14.14)
   note: natural substrates, generic, protein
   ids: MetaCyc RXN-14879
9. (S)-laudanosine = (S)-tetrahydropapaverine
   enzyme: no enzyme assigned
   note: This is a proposed demethylation reaction that has not been well characterized |CITS: [20494383]|.; natural substrates
   ids: MetaCyc RXN-14871
Gene names in square brackets are Swiss-Prot proteins with that EC number.

Pathway: papaverine biosynthesis (MetaCyc pathway; reactions matched in BKMS-react)